A compound

Properties
* Formula: C14H10O6
* Exact mass: 274.0477
* Mol weight: 274.22

Classification
* Lipids > PK  Polyketides > PK13 Aromatic polyketides > PK1306 Dibenzofurans, griseofulvins, dibenzopyrans and xanthones
* Phytochemical compounds > Polyketides > Pyrones > Xanthenes

This compound is Bellidifolin.
KEGG compound C10053
Also called: 3-Methoxy-1,5,8-trihydroxyxanthone

Cross-references
* CAS: 2798-25-6
* PubChem: 12239
* KNApSAcK: C00002943
* NIKKAJI: J83.278B
